Regulon: PpsR regulon
Organism: Jannaschia sp. CCS1
Source: RegPrecise 3
Regulator type: Transcription factor
Regulation mode: repressor
Size: 46 genes in 12 operons
Method: comparative genomics reconstruction; positions are relative to the first gene's start codon
Biological process: Photosynthesis
Effector: Blue light
Regulator family: [Other]
Regulator locus tag: Jann_0164
Regulog: PpsR - Rhodobacterales

Regulated operons:
- crtE-crtF. Sites: TGTCAGTCAATGTTGACA at -98 (score 5.2); TGTCCAGTCTGATTTACA at -67 (score 4.8). Genes: crtE (Jann_0182): Octaprenyl-diphosphate synthase (EC 2.5.1.-) / Dimethylallyltransferase (EC 2.5.1.1) / Geranyltranstransferase (farnesyldiphosphate synthase) (EC 2.5.1.10) / Geranylgeranyl pyrophosphate synthetase (EC 2.5.1.29); crtF (Jann_0181): Hydroxyneurosporene methyltransferase (EC 2.1.1.-).
- hcaR. Site: TGTAAGGTTGAGTTGACA at -67 (score 5.2). Genes: hcaR (Jann_0300): 7-hydroxymethyl chlorophyll a reductase.
- Jann_1581-Jann_1582-pucBA. Sites: TGTCAATCATGATTTACA at -163 (score 5.2); TGTCAGTTAATTGTGACA at -138 (score 4.9). Genes: Jann_1581: antenna complex, alpha/beta subunit; Jann_1582: antenna complex, alpha/beta subunit; pucBA (Jann_1583): Light-harvesting 1 (B870) complex assembly.
- hemE. Site: TGTCAACTTGGCTTGACA at -86 (score 5.4). Genes: hemE (Jann_3846): Uroporphyrinogen III decarboxylase (EC 4.1.1.37).
- crtA-bchI-bchD-bchO. Sites: TGTCCATATTAGTTGACA at -110 (score 5.1); TGTCAGACTTGGTTGACA at -34 (score 5.3). Genes: crtA (Jann_0144): Spheroidene monooxygenase; bchI (Jann_0145): Protoporphyrin IX Mg-chelatase subunit I (EC 6.6.1.1); bchD (Jann_0146): Protoporphyrin IX Mg-chelatase subunit D (EC 6.6.1.1); bchO (Jann_0147): Magnesium-chelatase 30 kDa subunit (EC 6.6.1.1).
- crtD-ctrC. Sites: TGTAAATCAGACTGGACA at -50 (score 4.8); TGTCAACATTGACTGACA at -19 (score 5.2). Genes: crtD (Jann_0183): Methoxyneurosporene dehydrogenase (EC 1.14.99.-); ctrC (Jann_0184): Hydroxyneurosporene synthase.
- crtI-crtB. Sites: TGTCAACCAAGTCTGACA at -87 (score 5.3); TGTCAACTAATATGGACA at -11 (score 5.1). Genes: crtI (Jann_0143): Phytoene desaturase, neurosporene or lycopene producing (EC 1.3.-.-); crtB (Jann_0142): Phytoene synthase (EC 2.5.1.32).
- ppaA-ppsR. Sites: TGTCAATCTAAACTTACA at -262 (score 5.4); TGTCTAATTTCTATGACA at -119 (score 4.6). Genes: ppaA (Jann_0163): PpaA, heme-binding SCHIC domain sensory protein, regulator for photosystem formation; ppsR (Jann_0164): Regulator of carotenoid biosynthesis PpsR.
- bchC-bchX-bchY-bchZ-pufQ-pufB-pufA-pufL-pufM-pufC-dxsA. Sites: TGTCTATTCACGTTGACA at -125 (score 5); TGTCAGGTTAAACTGACA at -99 (score 5.4). Genes: bchC (Jann_0180): Chlorophyll synthesis pathway, bchC; bchX (Jann_0179): Chlorophyllide reductase subunit BchX (EC 1.18.-.-); bchY (Jann_0178): Chlorophyllide reductase subunit BchY (EC 1.18.-.-); bchZ (Jann_0177): Chlorophyllide reductase subunit BchZ (EC 1.18.-.-); pufQ (Jann_0176): Protein PufQ, involved in assembly of B875 and B800-850 pigment-protein complexes; pufB (Jann_0175): Light-harvesting LHI, beta subunit; pufA (Jann_0174): Light-harvesting LHI, alpha subunit; pufL (Jann_0173): Photosynthetic reaction center L subunit; pufM (Jann_0172): Photosynthetic reaction center M subunit; pufC (Jann_0171): Photosynthetic reaction center cytochrome c subunit; dxsA (Jann_0170): 1-deoxy-D-xylulose 5-phosphate synthase (EC 2.2.1.7).
- bchG-pucC-bchP. Sites: CGTAAACCTGAGTTTACA at -56 (score 4.5); TGTCAGCCTAAGCTGACA at -21 (score 5.4). Genes: bchG (Jann_0165): Bacteriochlorophyll/chlorophyll synthetase; pucC (Jann_0166): Bacteriochlorophyll synthase 44.5 kDa chain; bchP (Jann_0167): Geranylgeranyl hydrogenase BchP; Geranylgeranyl reductase (EC 1.3.1.83).
- hemC. Site: TGTCAAGCCAAGTTGACA at -34 (score 5.4). Genes: hemC (Jann_3845): Porphobilinogen deaminase (EC 2.5.1.61).
- bchF-bchN-bchB-bchH-bchL-bchM-pucC2-puhA-RSP_0292-RSP_0293-RSP_6110-acsF-RSP_0295-hemA. Sites: TGTCATAGAAATTAGACA at -216 (score 4.6); TGTAAGTTTAGATTGACA at -73 (score 5.4). Genes: bchF (Jann_0162): 2-vinyl bacteriochlorophyllide hydratase BchF (EC 4.2.1.-); bchN (Jann_0161): Light-independent protochlorophyllide reductase subunit N (EC 1.18.-.-); bchB (Jann_0160): Light-independent protochlorophyllide reductase subunit B (EC 1.18.-.-); bchH (Jann_0159): Protoporphyrin IX Mg-chelatase subunit H (EC 6.6.1.1); bchL (Jann_0158): Light-independent protochlorophyllide reductase iron-sulfur ATP-binding protein ChlL (EC 1.18.-.-); bchM (Jann_0157): Mg-protoporphyrin O-methyltransferase (EC 2.1.1.11); pucC2 (Jann_0156): Light-harvesting 1 (B870) complex assembly; puhA (Jann_0155): Photosynthetic reaction center H subunit; RSP_0292 (Jann_0154): Putative photosynthetic complex assembly protein; RSP_0293 (Jann_0153): hypothetical protein; RSP_6110 (Jann_0152): hypothetical protein; acsF (Jann_0151): Mg protoporphyrin IX monomethyl ester oxidative cyclase (aerobic) (EC 1.14.13.81); RSP_0295 (Jann_0150): hypothetical protein; hemA (Jann_0149): 5-aminolevulinate synthase (EC 2.3.1.37).
